Left side:
- 2 x 1-hexadecanoyl-sn-glycero-3-phospho-(1'-sn-glycerol) [1-hexadecanoyl-sn-glycero-3-phospho-(1'-sn-glycerol)(1−)]: CHEBI:75158; formula C22H44O9P, charge -1; SMILES CCCCCCCCCCCCCCCC(=O)OC[C@@H](O)COP(=O)([O-])OC[C@@H](O)CO
Right side:
- 1-hexadecanoyl-sn-glycero-3-phospho-(3'-hexadecanoyl-1'-sn-glycerol) [1-palmitoyl-sn-glycero-3-phospho-(3'-palmitoyl-1'-sn-glycerol)(1−)]: CHEBI:232639; formula C38H74O10P, charge -1; SMILES CCCCCCCCCCCCCCCC(=O)OC[C@@H](O)COP(=O)([O-])OC[C@@H](O)COC(=O)CCCCCCCCCCCCCCC
- sn-glycero-3-phospho-(1'-sn-glycerol) [sn-glycero-3-phospho-(1'-sn-glycerol)(1−)]: CHEBI:64717; formula C6H14O8P, charge -1; SMILES O=P([O-])(OC[C@H](O)CO)OC[C@@H](O)CO
Reaction SMILES (left to right): CCCCCCCCCCCCCCCC(=O)OC[C@@H](O)COP(=O)([O-])OC[C@@H](O)CO.CCCCCCCCCCCCCCCC(=O)OC[C@@H](O)COP(=O)([O-])OC[C@@H](O)CO>>CCCCCCCCCCCCCCCC(=O)OC[C@@H](O)COP(=O)([O-])OC[C@@H](O)COC(=O)CCCCCCCCCCCCCCC.O=P([O-])(OC[C@H](O)CO)OC[C@@H](O)CO
Status: approved, chemically balanced.

Enzymes curated in Swiss-Prot (5 proteins, 5 organisms):
- Homo sapiens (Human): CLN5, Bis(monoacylglycero)phosphate synthase CLN5 (O75503; physiological direction left-to-right; experimental; PMID:37708259)
- Bos taurus (Bovine): CLN5, Bis(monoacylglycero)phosphate synthase CLN5 (Q1ZYR0; physiological direction left-to-right; by similarity)
- Canis lupus familiaris (Dog) (Canis familiaris): CLN5, Bis(monoacylglycero)phosphate synthase CLN5 (Q5JZQ9; physiological direction left-to-right; by similarity)
- Mus musculus (Mouse): Cln5, Bis(monoacylglycero)phosphate synthase CLN5 (Q3UMW8; physiological direction left-to-right; by similarity)
- Ovis aries (Sheep): CLN5, Bis(monoacylglycero)phosphate synthase CLN5 (A2TJ54; physiological direction left-to-right; by similarity)

Literature: PMID:37708259

These participants make up RHEA:77607: 2 1-hexadecanoyl-sn-glycero-3-phospho-(1'-sn-glycerol) = 1-hexadecanoyl-sn-glycero-3-phospho-(3'-hexadecanoyl-1'-sn-glycerol) + sn-glycero-3-phospho-(1'-sn-glycerol)
Gene Ontology function: GO:0160121 bis(monoacylglycero)phosphate synthase activity
Comment: the glycerol backbone of PG (the stereochemistry of cellular PG is sn-glycero-3-phosphoryl-1’-glycerol) and is used for the synthesis of R,S-BMP
Specific form of: 2 1-acyl-sn-glycero-3-phospho-(1'-sn-glycerol) = 1-acyl-sn-glycero-3-phospho-(3'-acyl-sn-1'-glycerol) + sn-glycero-3-phospho-(1'-sn-glycerol) (RHEA:77619)
